Regulator: Nutlin-3
Type: small molecule
Organism: Homo sapiens
Identifier: CID:216345

Targets:
1. Nutlin-3 (small molecule) up-regulates TP53. PMID 17700533
2. Nutlin-3 (small molecule) up-regulates TP73. PMID 17700533